An enzyme class
Reactions measured:
- H2O + NADP+ + N2-(1-Carboxyethyl)-L-arginine <-> Pyruvate + H+ + L-Arginine + NADPH
- NAD+ + H2O + N2-(1-Carboxyethyl)-L-arginine <-> Pyruvate + NADH + H+ + L-Arginine

EC 1.5.1.11, D-octopine dehydrogenase (SABIO-RK enzyme)
Other names: N2-(D-1-carboxyethyl)-L-arginine:NAD+ oxidoreductase (L-arginine-forming); D-octopine synthase; octopine dehydrogenase; octopine:NAD+ oxidoreductase; ODH; 2-N-(D-1-carboxyethyl)-L-arginine:NAD+ oxidoreductase (L-arginine-forming)
Class: Oxidoreductases > Acting on the CH-NH group of donors > With NAD(+) or NADP(+) as acceptor